MNXR200492: reaction in the MetaNetX namespace

Reaction: a dermatan sulfate oligosaccharide with sulfated IdoA at the non-reducing end = a dermatan sulfate oligosaccharide with GalNAc at the non-reducing end + alpha-L-iduronic acid + sulfate
Not balanced or not checked.
Compounds:
- a dermatan sulfate oligosaccharide with sulfated IdoA at the non-reducing end (MNXM1560219; metacycM:Dermatan-Sulfate-Oligosaccharides-I), C28H38N2O35S4, charge -6, SMILES CC(=O)N[C@@H]1[C@@H](O[C@@H]2O[C@@H](C(=O)[O-])[C@@H](O[C@@H]3O[C@H](CO)[C@H](OS(=O)(=O)[O-])[C@H](O[C@@H]4O[C@@H](C(=O)[O-])[C@@H](O)[C@H](O)[C@H]4OS(=O)(=O)[O-])[C@H]3NC(C)=O)[C@H](O)[C@H]2OS(=O)(=O)[O-])[C@@H](OS(=O)(=O)[O-])[C@@H](CO)O[C@H]1O
- a dermatan sulfate oligosaccharide with GalNAc at the non-reducing end (MNXM1560220; metacycM:Dermatan-Sulfate-Oligosaccharides-II), C22H33N2O23S2, charge -3, SMILES CC(=O)N[C@H]1[C@H](O[C@H]2[C@H](O)[C@@H](O)[C@H](O[C@H]3[C@@H](OS(=O)(=O)[O-])[C@@H](CO)OC(O)[C@@H]3NC(C)=O)O[C@H]2C(=O)[O-])O[C@H](CO)[C@H](OS(=O)(=O)[O-])[C@@H]1O
- alpha-L-iduronic acid (MNXM3634; chebi:43394), C6H10O7, charge 0, SMILES O=C(O)[C@@H]1O[C@@H](O)[C@H](O)[C@@H](O)[C@@H]1O
- sulfate (MNXM58; chebi:16189), O4S, charge -2, SMILES O=S(=O)([O-])[O-]

The same reaction in each source database:
- MetaCyc RXN-24035: a dermatan sulfate oligosaccharide with sulfated IdoA at the non-reducing end => a dermatan sulfate oligosaccharide with GalNAc at the non-reducing end + alpha-L-idopyranuronate + sulfate
